Tetracenomycin B3
KEGG compound C12369

## Properties
Formula: C21H14O8
Exact mass: 394.0689
Mol weight: 394.3311

## Reactions
Tetracenomycin D3 <=> Tetracenomycin B3 (R06701)
Tetracenomycin B3 <=> Tetracenomycin E (R06702)
Tetracenomycin B3 <=> Tetracenomycin B1 (R06711)
S-Adenosyl-L-methionine + Tetracenomycin B3 <=> S-Adenosyl-L-homocysteine + Tetracenomycin B2 (R06713, EC 2.1.1.-)

## Pathways
Biosynthesis of type II polyketide products (map01057)
Metabolic pathways (map01100)
Biosynthesis of secondary metabolites (map01110)

## Modules
Tetracenomycin C/8-demethyltetracenomycin C biosynthesis, tetracenomycin F2 => tetracenomycin C/8-demethyltetracenomycin C (M00783)

## Classification
Lipids > PK  Polyketides > PK13 Aromatic polyketides > PK1312 Other aromatic polyketides

## Cross-references
CAS: 117241-62-0
PubChem: 582759
ChEBI: 32200
KNApSAcK: C00017936
3DMET: B04456
NIKKAJI: J575.134I
